Kinase or kinase group: Aurora B
Species: Homo sapiens
Database: Phospho.ELM

Substrates and sites (12):
- P84243: S11 MARTKQTARKSTGGKAPRKQL; S29 KQLATKAARKSAPSTGGVKKP; PMID 14722118, 11856369
- DES (desmin): S12 SQAYSSSQRVSSYRRTFGGAP; T17 SSQRVSSYRRTFGGAPGFPLG; S60 TSRVYQVSRTSGGAGGLGSLR; PMID 12686604
- GFAP (glial fibrillary acidic protein): T7 MERRRITSAARRSYVSS; S13 RRRITSAARRSYVSSGEMMVG; S38 GRRLGPGTRLSLARMPPPLPT; PMID 12686604
- RACGAP1 (Rac GTPase activating protein 1): S387 GLTETGLYRISGCDRTVKELK; S410 FLRVKTVPLLSKVDDIHAICS; PMID 12689593, 15108802
- P68431: S11 MARTKQTARKSTGGKAPRKQL; S29 KQLATKAARKSAPATGGVKKP; PMID 15108802, 12082625
- INCENP (inner centromere protein): T897 KKSKPRYHKRTSSAVWNSPPL; S898 KSKPRYHKRTSSAVWNSPPLQ; S899 SKPRYHKRTSSAVWNSPPLQG; PMID 12925766
- KIF2C (kinesin family member 2C): S95 NVTIQKQKRRSVNSKIPAPKE; PMID 14960279
- BIRC5 (baculoviral IAP repeat containing 5): T117 ERAKNKIAKETNNKKKEFEET; PMID 14610074
- AURKB (aurora kinase B): T232 SVHAPSLRRKTMCGTLDYLPP; PMID 14722118
- VIM (vimentin): S73 TRSSAVRLRSSVPGVRLLQDS; PMID 12458200, 15676024
- CENPA (centromere protein A): S7 MGPRRRSRKPEAPRRRS; PMID 11756469
- KIF23 (kinesin family member 23): S714 LMSQPQLHRRSNSCSSISVAS; PMID 15854913
